Reaction: NADP(+) + (3S,6E)-nerolidol = NADPH + (+)-artemisinic aldehyde
Not balanced or not checked.
Compounds:
- NADP(+) (MNXM5; chebi:58349), C21H25N7O17P3, charge -3, SMILES NC(=O)C1=CC=C[N+]([C@@H]2O[C@H](COP(=O)([O-])OP(=O)([O-])OC[C@H]3O[C@@H](N4C=NC5=C4N=CN=C5N)[C@H](OP(=O)([O-])[O-])[C@@H]3O)[C@@H](O)[C@H]2O)=C1
- (3S,6E)-nerolidol (MNXM735062; chebi:59958), C15H26O, charge 0, SMILES C=C[C@@](C)(O)CC/C=C(\C)CCC=C(C)C
- NADPH (MNXM738702; chebi:57783), C21H26N7O17P3, charge -4, SMILES NC(=O)C1=CN([C@@H]2O[C@H](COP(=O)([O-])OP(=O)([O-])OC[C@H]3O[C@@H](N4C=NC5=C4N=CN=C5N)[C@H](OP(=O)([O-])[O-])[C@@H]3O)[C@@H](O)[C@H]2O)C=CC1
- (+)-artemisinic aldehyde (MNXM8320; chebi:64688), C15H22O, charge 0, SMILES C=C(C=O)[C@@H]1CC[C@@H](C)[C@@H]2CCC(C)=C[C@@H]21

The same reaction in each source database:
- ModelSEED: NADP + Nerolidol = NADPH + 3 H+ + artemisinic aldehyde

Names: alcohol dehydrogenase [NAD(P)+]; ALCOHOL-DEHYDROGENASE-NADP+-RXN.c.metaexp.CPD-12568_CPD-7557_NADP_NADPH; alcohol dehydrogenase [NAD(P)]; alcohol:NAD(P)+ oxidoreductase; aldehyde reductase (NADPH/NADH); retinal reductase; alcohol dehydrogenase [NAD(P)(+)]
EC numbers: 1.1.1.71 (alcohol dehydrogenase [NAD(P)(+)])
Source identifiers: ModelSEED rxn35916
MetaNetX MNXR181252
